FruR regulon
Actinobacillus succinogenes 130Z, RegPrecise 3

Biological process: Fructose utilization
Effector: Fructose-1-phosphate; Fructose-1,6-diphosphate
Regulator family: LacI
Regulator locus tag: Asuc_1465
Regulog: FruR - Pasteurellales
Regulator type: Transcription factor
Regulation mode: repressor
Size: 3 genes in 1 operons
Method: comparative genomics reconstruction; positions are relative to the first gene's start codon

Regulated operons:
- manX-manY-manZ. Site: GCTGAAACGTGACAAT at -47 (score 4.4). Genes: manX (Asuc_0286): PTS system, mannose-specific IIA component (EC 2.7.1.69) / PTS system, mannose-specific IIB component (EC 2.7.1.69); manY (Asuc_0287): PTS system, mannose-specific IIC component (EC 2.7.1.69); manZ (Asuc_0288): PTS system, mannose-specific IID component (EC 2.7.1.69).
